Pathway: L-threonine biosynthesis
Organism: Bacillus anthracis (strain A0248)

Class: Amino-acid biosynthesis

Sub-pathway: L-threonine from L-aspartate
Step 4 of 5: Homoserine kinase, gene thrB (BAA_2038), UniProt C3P7F5, EC 2.7.1.39
  L-homoserine + ATP = O-phospho-L-homoserine + ADP + H(+) [RHEA:13985]
  Location: Cytoplasm
  Function: Catalyzes the ATP-dependent phosphorylation of L-homoserine to L-homoserine phosphate.
  Evidence for the pathway: by sequence model
